Cadmium
Locusta migratoria, Comparative Toxicogenomics Database, MeSH D002104

Cadmium results in decreased activity of protein:
- GSTS5 (PMID 23505503)
